Possible Homo sapiens genes, matched automatically to the figure's text: CLSTN2, SLAMF7

Caption: The names used in this article for each molecule were listed on the right.
Paper: Reconstruction of the Carotenoid Biosynthetic Pathway of Cronobacter sakazakii BAA894 in Escherichia coli . Wei Zhang, et al. PLoS One. 2014;9(1):e86739. PMC3900654, F7
Pathway figure: Reconstruction of the Carotenoid Biosynthetic Pathway of Cronobacter sakazakii BAA894 in Escherichia coli
